Organism: Arabidopsis thaliana
Source: miRTarBase

Repressed targets (1):
- SPL11, squamosa promoter-like 11: qRT-PCR (Functional MTI (Weak)), PMID 21265889

microRNA: ath-miR156d-5p
